clasto-lactacystin beta-lactone
Chlorocebus aethiops, Comparative Toxicogenomics Database, MeSH C098869

Clasto-lactacystin beta-lactone results in decreased activity of protein:
- APEH (PMID 15464994)
